# Cyclamate
KEGG compound C19378
Also called: Sodium cyclamate

## Properties
Formula: C6H12NO3S. Na
Exact mass: 201.0436
Mol weight: 201.22

## Pathways
Taste transduction (map04742)

## Comment
Same as: D02443

## Cross-references
CAS: 139-05-9
PubChem: 124490050
